Organism: Bos taurus
Type: enzyme
General function: Transcription
Specific function: NAD-dependent protein deacetylase.

## Associated metabolites
NAD; Zinc

Protein: Sirtuin-like protein 2 (gene SIRT2, UniProt B2CZT3, BMDBP02258)